Crosstalk between Tumor-Infiltrating Immune Cells and Cancer-Associated Fibroblasts in Tumor Growth and Immunosuppression of Breast Cancer
Crosstalk between Tumor-Infiltrating Immune Cells and Cancer-Associated Fibroblasts in Tumor Growth and Immunosuppression of Breast Cancer. Jarupa Soongsathitanon, et al. J Immunol Res. 2021;2021:8840066. PMC8294979, F1

Targeting checkpoints of T cell in Lum 3 breast cancer. TILs recognizing small peptide presented through MHC class I/II, with costimulatory signals necessary to modulate T cell activation. Indeed, the interaction between B7 and CD28 on TILs is a positive activation signal; however, in Lum 3 BC, the CTLA-4 (CD28 competitive receptor) and PD1/PD-L1 pathway (immune and endothelial cells) delivers an inhibitory signal. Targeting immune checkpoints CTLA4 and PD1/PDL-1 can be used for different cancer treatments, including BC [–].

Possible Homo sapiens genes, matched automatically to the figure's text: CD8A, CD8B, MRAP, HLA-C, CTLA4, CD28, CD274, PDCD1LG2, PDCD1, RPL17, SNCA, SPATA2
